Left side:
- N-octadecanoylsphing-4-enine [N-octadecanoylsphingosine]: CHEBI:72961; formula C36H71NO3, charge 0; SMILES CCCCCCCCCCCCC/C=C/[C@@H](O)[C@H](CO)NC(=O)CCCCCCCCCCCCCCCCC
- H2O [water]: CHEBI:15377; formula H2O, charge 0; SMILES O
Right side:
- sphing-4-enine [sphingosine(1+)]: CHEBI:57756; formula C18H38NO2, charge 1; SMILES CCCCCCCCCCCCC/C=C/[C@@H](O)[C@@H]([NH3+])CO
- octadecanoate: CHEBI:25629; formula C18H35O2, charge -1; SMILES CCCCCCCCCCCCCCCCCC(=O)[O-]
Reaction SMILES (left to right): CCCCCCCCCCCCC/C=C/[C@@H](O)[C@H](CO)NC(=O)CCCCCCCCCCCCCCCCC.[H]O[H]>>CCCCCCCCCCCCC/C=C/[C@@H](O)[C@@H]([NH3+])CO.CCCCCCCCCCCCCCCCCC(=O)[O-]
Status: approved, chemically balanced.

Enzymes curated in Swiss-Prot (14 proteins, 9 organisms):
- Homo sapiens (Human): ASAH1, Acid ceramidase (Q13510; physiological direction left-to-right and right-to-left; experimental; PMID:12764132, PMID:7744740); ACER2, Alkaline ceramidase 2 (Q5QJU3; physiological direction left-to-right; experimental; PMID:20089856); ASAH2, Neutral ceramidase (Q9NR71; physiological direction left-to-right; experimental; PMID:15946935)
- Mus musculus (Mouse): Acer2, Alkaline ceramidase 2 (Q8VD53; physiological direction left-to-right; by similarity); Asah2, Neutral ceramidase (Q9JHE3; physiological direction left-to-right; experimental; PMID:10652340); Asah1, Acid ceramidase (Q9WV54; physiological direction left-to-right and right-to-left; by similarity)
- Mycobacterium tuberculosis (strain ATCC 25618 / H37Rv): Rv0669c, Neutral ceramidase (O06769; experimental; PMID:20139604)
- Balaenoptera acutorostrata scammoni (North Pacific minke whale) (Balaenoptera davidsoni): ASAH1, Acid ceramidase (A0A383ZFX3; physiological direction left-to-right and right-to-left; by similarity)
- Bos taurus (Bovine): ASAH1, Acid ceramidase (Q17QB3; physiological direction left-to-right and right-to-left; by similarity)
- Heterocephalus glaber (Naked mole rat): ASAH1, Acid ceramidase (A0A0P6JG37; by similarity)
- Macaca fascicularis (Crab-eating macaque) (Cynomolgus monkey): ASAH1, Acid ceramidase (Q60HH4; physiological direction left-to-right and right-to-left; by similarity)
- Pan troglodytes (Chimpanzee): ASAH1, Acid ceramidase (A5A6P2; physiological direction left-to-right and right-to-left; by similarity)
- Rattus norvegicus (Rat): Asah1, Acid ceramidase (Q6P7S1; physiological direction left-to-right and right-to-left; by similarity); Asah2, Neutral ceramidase (Q91XT9; physiological direction left-to-right; by similarity)

Literature: PMID:12764132, PMID:7744740, PMID:10652340, PMID:20089856, PMID:20139604

These participants make up RHEA:41279: N-octadecanoylsphing-4-enine + H2O = sphing-4-enine + octadecanoate
Gene Ontology function: GO:0017040 N-acylsphingosine amidohydrolase activity
Specific form of: an N-acylsphing-4-enine + H2O = sphing-4-enine + a fatty acid (RHEA:20856)
